Curated chemical-gene interactions, Comparative Toxicogenomics Database
Organism: Rattus norvegicus

The compound results in increased expression of mRNA:
- Ephx1, Nqo1 (PMID 20650352)

Compound: 2-propenyl thiosulfate (MeSH C488464)
